mannan endo-1,4-beta-mannosidase (EC 3.2.1.78): catalytic mechanism

Catalyses the random hydrolysis of (1-4)-beta-D-mannosidic linkages in mannans, galactomannans and glucomannans.
Reference protein: Q9ZF13
Reaction: water (CHEBI:15377) + beta-mannobiose (CHEBI:28085) => 2 beta-D-mannose (CHEBI:28563)

Mechanism proposal 1 (rating 3 of 3): This is a retaining mannanase, in which the glycosidic oxygen is protonated by Glu128 (proton donor) and the anomeric carbon atom is attacked by Glu225 (nucleophile). The resulting mannosyl–mannanase intermediate is then hydrolysed by a water molecule, generating a product with the same anomeric configuration as the substrate.
Step 1. 
References: High-resolution native and complex structures of thermostable β-mannanase from Thermomonospora fusca – substrate specificity in glycosyl hydrolase family 5 (PMID:9817845); Understanding How Diverse β-Mannanases Recognize Heterogeneous Substrates (PMID:19441796); Evolution, substrate specificity and subfamily classification of glycoside hydrolase family 5 (GH5) (PMID:22992189); Molecular insights into the mechanism of thermal stability of actinomycete mannanase (PMID:27447091); The structural analysis and the role of calcium binding site for thermal stability in mannanase (PMID:23009928); The three-dimensional structure of a Trichoderma reesei beta-mannanase from glycoside hydrolase family 5. (PMID:10666621); Three-dimensional structure of (1,4)-β-d-mannan mannanohydrolase from tomato fruit (PMID:15840830); Three-dimensional Crystal Structure and Enzymic Characterization of β-Mannanase Man5A from Blue Mussel Mytilus edulis (PMID:16487541)

Catalytic residues:
- His194 (His196 in PDB 1bqc chain A, CATH 3.20.20.80): modifies pKa
- Trp252 (Trp254 in PDB 1bqc chain A, CATH 3.20.20.80): activator, electrostatic stabiliser
- Tyr196 (Tyr198 in PDB 1bqc chain A, CATH 3.20.20.80): modifies pKa
- Glu223 (Glu225 in PDB 1bqc chain A, CATH 3.20.20.80): covalent catalysis
- Asn125 (Asn127 in PDB 1bqc chain A, CATH 3.20.20.80): electrostatic stabiliser
- Glu126 (Glu128 in PDB 1bqc chain A, CATH 3.20.20.80): proton shuttle (general acid/base)
- Arg48 (Arg50 in PDB 1bqc chain A, CATH 3.20.20.80): modifies pKa
